EC 2.4.1.1: glycogen phosphorylase (BRENDA) (part 8 of 10)
Reaction: [(1->4)-alpha-D-glucosyl]n + phosphate = [(1->4)-alpha-D-glucosyl]n-1 + alpha-D-glucose 1-phosphate

Benltifa, M.; Hayes, J.M.; Vidal, S.; Gueyrard, D.; Goekjian, P.G.; Praly, J.P.; Kizilis, G.; Tiraidis, C.; Alexacou, K.M.; Chrysina, E.D.; Zographos, S.E.; Leonidas, D.D.; Archontis, G.; Oikonomakos, N.G. Glucose-based spiro-isoxazolines: a new family of potent glycogen phosphorylase inhibitors (2009), Bioorg. Med. Chem., 17, 7368-7380.
Organisms: Oryctolagus cuniculus
Protein: PYGM (P00489) (phosphorylase b)
Inhibitors (-): (5R,7R,8R,9S,10R)-7-(hydroxymethyl)-3-(2-naphthyl)-1,6-dioxa-2-azaspiro[4,5]dec-2-ene-8,9,10-triol; (5R,7R,8R,9S,10R)-7-(hydroxymethyl)-3-(4-methoxyphenyl)-1,6-dioxa-2-azaspiro[4,5]dec-2-ene-8,9,10-triol; (5R,7R,8R,9S,10R)-7-(hydroxymethyl)-3-(4-toluyl)-1,6-dioxa-2-azaspiro[4,5]dec-2-ene-8,9,10-triol
Ki: 0.00063 mM for (5R,7R,8R,9S,10R)-7-(hydroxymethyl)-3-(2-naphthyl)-1,6-dioxa-2-azaspiro[4,5]dec-2-ene-8,9,10-triol (pH 6.8); 0.0066 mM for (5R,7R,8R,9S,10R)-7-(hydroxymethyl)-3-(4-methoxyphenyl)-1,6-dioxa-2-azaspiro[4,5]dec-2-ene-8,9,10-triol (pH 6.8); 0.0079 mM for (5R,7R,8R,9S,10R)-7-(hydroxymethyl)-3-(4-toluyl)-1,6-dioxa-2-azaspiro[4,5]dec-2-ene-8,9,10-triol (pH 6.8)
Source tissue: muscle

Bokor, E.; Docsa, T.; Gergely, P.; Somsak, L. Synthesis of 1-(D-glucopyranosyl)-1,2,3-triazoles and their evaluation as glycogen phosphorylase inhibitors (2010), Bioorg. Med. Chem., 18, 1171-1180.
Organisms: Oryctolagus cuniculus
Protein: phosphorylase b
Inhibitors (-): 1-(beta-D-glucopyranosyl)-4-hydroxymethyl-1,2,3-triazole; 1-(beta-D-glucopyranosyl)-4-phenyl-1,2,3-triazole
IC50: 0.026 mM for 1-(beta-D-glucopyranosyl)-4-hydroxymethyl-1,2,3-triazole; 0.036 mM for 1-(beta-D-glucopyranosyl)-4-phenyl-1,2,3-triazole
Source tissue: muscle

Eronina, T.B.; Chebotareva, N.A.; Bazhina, S.G.; Makeeva, V.F.; Kleymenov, S.Y.; Kurganov, B.I. Effect of proline on thermal inactivation, denaturation and aggregation of glycogen phosphorylase b from rabbit skeletal muscle (2009), Biophys. Chem., 141, 66-74.
Organisms: Oryctolagus cuniculus
Protein: glycogen phosphorylase b
Inhibitors (-): proline (concentrations of 0.1 M have a slight accelerating effect on thermal aggregation of glycogen phosphorylase b. The suppression aggregation at high proline concentrations is mainly due to the protective action of proline on the stage of unfolding of the molecule)
Source tissue: skeletal muscle
Thermal stability: 48 °C (half-life about 50 min. In presence of 1.5 M proline, half-life above 150 min. Suppression of thermal aggregation at high proline concentrations is mainly due to the protective action of proline on the stage of unfolding of the molecule)

Mueller, M.; Nidetzky, B. Orthophosphate binding at the dimer interface of Corynebacterium callunae starch phosphorylase: mutational analysis of its role for activity and stability of the enzyme (2010), BMC Biochem., 11, 008.
Organisms: Corynebacterium callunae
Protein: Q8KQ56
Substrates and products: maltodextrin + phosphate <=> ? + alpha-D-glucose 1-phosphate
Cofactors: pyridoxal 5'-phosphate (about 0.7 mol per mol of protein)
kcat: 40 s-1 for phosphate (30°C, pH 7.0, mutant R141A); 44 s-1 for phosphate (30°C, pH 7.0, mutant K31A); 44 s-1 for phosphate (30°C, pH 7.0, mutant S174A); 44 s-1 for phosphate (30°C, pH 7.0, mutant T28A); 47 s-1 for phosphate (30°C, pH 7.0, wild-type)
Specific activity: 27 µmol/min/mg (30°C, pH 7.0, mutant R141A); 29 µmol/min/mg (30°C, pH 7.0, mutant K31A); 29 µmol/min/mg (30°C, pH 7.0, mutant S174A); 29 µmol/min/mg (30°C, pH 7.0, mutant T28A); 31 µmol/min/mg (30°C, pH 7.0, wild-type)
Variants: L31A (mutation decreases the strong protective effect of phosphate at 10 or 100 mM against inactivation at 45°C and subunit dissociation enforced by imidazole. Loss of stability appears to be largely due to weakened affinity for orthophosphate binding); R141A (mutation disrupts the strong protective effect of phosphate at 10 or 100 mM against inactivation at 45°C and subunit dissociation enforced by imidazole. Loss of stability appears to be largely due to weakened affinity for orthophosphate binding); S174A (mutation decreases the strong protective effect of phosphate at 10 or 100 mM against inactivation at 45°C and subunit dissociation enforced by imidazole. Loss of stability appears to be largely due to weakened affinity for orthophosphate binding); T28A (mutation disrupts the strong protective effect of phosphate at 10 or 100 mM against inactivation at 45°C and subunit dissociation enforced by imidazole. Loss of stability appears to be largely due to weakened affinity for orthophosphate binding)
Thermal stability: 45 °C (half-life 2.6 min for wild-type, 0.8 min for mutant T28A, 5.3 min for mutant K31A, 2.8 min for mutant S174A, 2.9 min for mutant R141A. In presence of 10 mM phosphate, half-life 280 min for wild-type, 2.2 min for mutant T28A, 170 min for mutant K31A, 33 min for mutant S174A, 7.5 min for mutant R141A. In presence of 100 mM phosphate, half-life 3500 min for wild-type, 330 min for mutant T28A, 3500 min for mutant K31A, 990 min for mutant S174A, 1400 min for mutant R141A)

Garg, N.; Kumar, A. Immobilization of starch phosphorylase from cabbage leaves: Production of glucose-1-phosphate (2008), Braz. J. Chem. Eng., 25, 229-235.
Organisms: Elephantopus scaber
Source tissue: leaf
pH optimum: 6 (direction of polysaccharide synthesis, half-optima at pH 5.3 and pH 7.1); 7 (direction of glucose 1-phosphate synthesis, half-optima at pH 6.4 and pH 7.6)
Temperature optimum: 37 °C
Purification: partial
Application: synthesis (immobilization of partially purified enzyme using egg shell as solid support with a percentage retention of the enzyme on egg shell of nearly 56%. After immobilization, specific activity of the enzyme increases from 0. 0225 to 0.0452 with a concomitant slight alkaline shift in the optimum pH when assayed in both the directions. The immobilized enzyme also displays increased optimum temperature and thermo-stability and can be reused number of times. Use of immobilized enzyme for the production of glucose-1-phosphate)

Nawaji, M.; Izawa, H.; Kaneko, Y.; Kadokawa, J. Enzymatic alpha-glucosaminylation of maltooligosaccharides catalyzed by phosphorylase (2008), Carbohydr. Res., 343, 2692-2696.
Organisms: Solanum tuberosum
Substrates and products: maltotetraose + 2-amino-2-deoxy-alpha-D-glucopyranosyl 1-phosphate -> GlcNAc-alpha-(1->4)-Glc-alpha-(1->4)-Glc-alpha-(1->4)-Glc-alpha-(1->4)-Glcalpha + phosphate (product: alpha-glucosamine is positioned at the non-reducing end of the oligosaccharide)
Source tissue: commercial preparation
Application: synthesis (use of enzyme for alpha-glucosaminylation of maltooligosaccharides)

Cheng, K.; Liu, J.; Liu, X.; Li, H.; Sun, H.; Xie, J. Synthesis of glucoconjugates of oleanolic acid as inhibitors of glycogen phosphorylase (2009), Carbohydr. Res., 344, 841-850.
Organisms: Oryctolagus cuniculus
Protein: PYGM (P00489) (glycogen phosphorylase a)
Substrates and products: starch + phosphate -> starch + D-glucose 1-phosphate
Inhibitors (-): 3-O-[1-(methyl 6-deoxy-alpha-D-glucopyranosid-6-yl)-1H-1,2,3-triazol-4-yl]methyl 3b-hydroxyolean-12-en-28-oate (inhibitor is predicted to bind at the T-state allosteric site exclusively. The binding position of the oleanolic acid moiety occupies the same location as the T-state allosteric site of asiatic acid in the crystal structure. The newly attached sugar moiety shields the carboxyl group of oleanolic acid from forming the salt bridge with Arg310, and consequently reverses the orientation of the oleanolic acid as well as propelled the sugar moiety to extend more deeply into the alloteric dimer interface. As a result, a new hydrogen-bonding network forms between the sugar hydroxyls and the carboxyl of Asp227 plus the guanidino of Arg193, respectively, enhancing their contribution to the stability of the complex); 6-[4-(methyl 2,3,4-tri-O-benzyl-alpha-D-glucopyranosiduronylmethyl)-1H-1,2,3-triazol-1-yl]hexyl 3beta-hydroxyolean-12-en-28-oate; benzyl 3-O-propargyl-3beta-hydroxyolean-12-en-28-oate
IC50: 0.00114 mM for 3-O-[1-(methyl 6-deoxy-alpha-D-glucopyranosid-6-yl)-1H-1,2,3-triazol-4-yl]methyl 3b-hydroxyolean-12-en-28-oate (pH 6.0, 37°C); 0.0116 mM for 6-[4-(methyl 2,3,4-tri-O-benzyl-alpha-D-glucopyranosiduronylmethyl)-1H-1,2,3-triazol-1-yl]hexyl 3beta-hydroxyolean-12-en-28-oate (pH 6.0, 37°C); 0.0265 mM for benzyl 3-O-propargyl-3beta-hydroxyolean-12-en-28-oate (pH 6.0, 37°C)
Source tissue: muscle

Lerner, A.; Castro-Sowinski, S.; Lerner, H.; Okon, Y.; Burdman, S. Glycogen phosphorylase is involved in stress endurance and biofilm formation in Azospirillum brasilense Sp7 (2009), FEMS Microbiol. Lett., 300, 75-82.
Organisms: Azospirillum brasilense
Protein: glgP (C0LEJ1)
Function: physiological function (a gene disruption mutant shows a twofold reduction of glycogen phosphorylase activity and an increased glycogen accumulation. The mutant has higher survival rates than the wild type after exposure to starvation, desiccation and osmotic pressure. The mutant is compromised in its biofilm formation ability and shows a decrease in the amount of glucose, accompanied by increases in rhamnose, fucose and ribose in its exopolysaccharides)

Makino, Y.; Omichi, K. Sensitive assay of glycogen phosphorylase activity by analysing the chain-lengthening action on a fluorogenic [corrected] maltooligosaccharide derivative (2009), J. Biochem., 146, 71-76.
Organisms: Oryctolagus cuniculus
Substrates and products: a maltotetraosyl residue comprising the non-reducing-end of a pyridylaminated maltooligosaccharide is indispensable for the chain-lengthening action of phosphorylase
Source tissue: muscle
Application: analysis (a highly sensitive and convenient assay for glycogen phosphorylase activity by analysing its chainlengthening action on a fluorogenic maltooligosaccharide derivative in a glucose-1-phosphate-rich medium. A maltotetraosyl residue comprising the non-reducing-end of a pyridylaminated maltooligosaccharide is indispensable for the chain-lengthening action of phosphorylase, and pyridylaminated maltohexaose is the most suitable substrate. Pyridylaminated maltoheptaose produced by the chain elongation reaction can be isolated and quantified at 10 fmol. Method has about 1000 times greater sensitivity than the spectrophotometric phosphate assay)

Cheng, K.; Zhang, P.; Liu, J.; Xie, J.; Sun, H. Practical synthesis of bredemolic acid, a natural inhibitor of glycogen phosphorylase (2008), J. Nat. Prod., 71, 1877-1880.
Organisms: Oryctolagus cuniculus
Inhibitors (-): 2beta,3alpha-dihydroxyurs-12-en-28-oic acid; bredemolic acid (allosteric site inhibitor); maslinic acid
IC50: 0.0011 mM for 2beta,3alpha-dihydroxyurs-12-en-28-oic acid; 0.00625 mM for bredemolic acid
Source tissue: muscle

Tickle, P.; Burrell, M.M.; Coates, S.A.; Emes, M.J.; Tetlow, I.J.; Bowsher, C.G. Characterization of plastidial starch phosphorylase in Triticum aestivum L. endosperm (2009), J. Plant Physiol., 166, 1465-1478.
Organisms: Triticum aestivum
Protein: LOC543116 (B2LXU4) (isoform Pho1)
Function: physiological function (isoform Pho1 may play an important role in recycling glucosyl units from malto-oligosaccharides back into starch synthesis in the developing wheat endosperm. Protein and enzyme activity increase throughout the period of starch synthesis)
Localisation: plastid
Source tissue: endosperm (Pho activity is observed in highly purified amyloplast extracts prepared from developing wheat endosperms. Protein and enzyme activity increase throughout the period of starch synthesis)
Post-translational modification: proteolytic modification (sequence predicts a transit peptide)
Subunits: x * 110000, SDS-PAGE
Molecular weight: 110000 Da (x * 110000, SDS-PAGE)

Cecioni, S.; Argintaru, O.; Docsa, T.; Gergely, P.; Praly, J.; Vidal, S. Probing multivalency for the inhibition of an enzyme: Glycogen phosphorylase as a case study (2009), New J. Chem., 33, 148-156.
Organisms: Oryctolagus cuniculus
Substrates and products: glycogen + alpha-D-glucose 1-phosphate -> glycogen + phosphate
Inhibitors (-): 1,3,5-tris-4'-2''-[3'''-C-(beta-D-glucopyranosyl)-1''',2''',4'''-oxadiazol-5'''-yl]ethyl-1',2',3'-triazol-1'-ylmethylbenzene (trivalent inhibitor. The valency of the molecules influences slightly the inhibition of the enzyme whereas the presence of a spacer arm between the core and the pharmacophore moieties does not); 1,3,5-tris[3'-C-(beta-D-glucopyranosyl)-1',2',4'-oxadiazol-5'-yl]-benzene (trivalent inhibitor. The valency of the molecules influences slightly the inhibition of the enzyme whereas the presence of a spacer arm between the core and the pharmacophore moieties does not)
Ki: 0.48 mM for 1,3,5-tris-4'-2''-[3'''-C-(beta-D-glucopyranosyl)-1''',2''',4'''-oxadiazol-5'''-yl]ethyl-1',2',3'-triazol-1'-ylmethylbenzene; 0.535 mM for 1,3,5-tris[3'-C-(beta-D-glucopyranosyl)-1',2',4'-oxadiazol-5'-yl]-benzene
Source tissue: muscle

Begum, G. Enzymes as biomarkers of cypermethrin toxicity: response of Clarias batrachus tissues ATPase and glycogen phosphorylase as a function of exposure and recovery at sublethal level (2009), Toxicol. Mech. Methods, 19, 29-39.
Organisms: Clarias batrachus
Activators (+): cypermethrin (cypermethrin intoxication results in significant increase in glycogen phosphorylase a activity. After recovery for 10 days, glycogen and glycogen phosphorylase activites in kidney recover better than activities in muscle)
Source tissue: gill; kidney; liver; muscle
Application: analysis (use of phosphorylase and tissue ATPase as biomarkers for exposure of aquatic organisms to cypermethrin intoxication)

Hwang, S.K.; Nishi, A.; Satoh, H.; Okita, T.W. Rice endosperm-specific plastidial alpha-glucan phosphorylase is important for synthesis of short-chain malto-oligosaccharides (2010), Arch. Biochem. Biophys., 495, 82-92.
Organisms: Oryza sativa
Protein: Q9ATK9
Natural substrates and products: Pho1 not only degrades maltohexaose but also extends them to synthesize longer malto-oligosaccharides, production of a broad spectrum of MOSs (G4-G19) is stimulated both by phosphate and alpha-D-glucose 1-phosphate; [(1->4)-alpha-D-glucosyl]n + phosphate <=> [(1->4)-alpha-D-glucosyl]n-1 + alpha-D-glucose 1-phosphate
Substrates and products: [(1->4)-alpha-D-glucosyl]n + phosphate <=> [(1->4)-alpha-D-glucosyl]n-1 + alpha-D-glucose 1-phosphate (usage of four different assay methods)
Metals and ions: Ca2+ (stimulates Pho1 activity by 1.5-1.8fold); Mg2+ (stimulates Pho1 activity by 1.5-1.8fold); Mn2+ (stimulates Pho1 activity by 1.5-1.8fold); Na+, K+, NH4-, and Li+ have essentially no effect on Pho1 activity, and no effect by 4 mM DTT
Activators (+): glucose 1-phosphate (production of a broad spectrum of MOSs (G4-G19) is stimulated both by phosphate and alpha-D-glucose 1-phosphate); phosphate (production of a broad spectrum of MOSs (G4-G19) is stimulated both by phosphate and alpha-D-glucose 1-phosphate)
Inhibitors (-): ADP-glucose (2fold inhibition at 4 mM); Al3+; ATP (slight inhibition); Co2+; CTP (slight inhibition); Cu2+; Fe2+; GTP (slight inhibition); Hg2+; phosphate (Pho1 activity is strongly competitively inhibited by product phosphate in the synthesis reaction when amylopectin is the primer substrate, but this inhibition is less pronounced when short alpha-glucan chains are used as primers); phosphoenol pyruvate (slight inhibition); Sn2+; Zn2+
Ki: 0.69 mM for phosphate (Pho1 with amylopectin as primer in the reaction, pH 6.5, 22°C); 14.2 mM for phosphate (Pho1 with short alpha-glucan chain as primer in the reaction, pH 6.5, 22°C)
Function: evolution (plants contain two major Pho forms: the plastidial Pho1 or PhoL (low glycogen affinity) encoded by the PHO1 gene and a cytosolic Pho2 or PhoH (high glycogen affinity) encoded by the PHO2 gene); physiological function (the endosperm-specific plastidial alpha-glucan phosphorylase is important for synthesis of short-chain malto-oligosaccharides, it has an essential role during the initiation process of starch biosynthesis during rice seed development)
Localisation: chloroplast (Pho1 is plastidial); cytosol (Pho2)
Source tissue: seed (Pho1 is endosperm-specific)
pH optimum: 6.5-7
pH range: 6-7.5 (sharp decline in activity below pH 6.0 and above pH 7.5)
Temperature optimum: 37 °C
Cloning: expression of His6-tagged Pho1 in Eschericia coli EA3457 cells
Names used: alpha-glucan phosphorylase; Pho1; type L alpha-glucan phosphorylase

Bigley, A.N.; Reinhart, G.D. The N-terminus of glycogen phosphorylase b is not required for activation by adenosine 5-monophosphate (2010), Biochemistry, 49, 4760-4765.
Organisms: Oryctolagus cuniculus
Natural substrates and products: [(1->4)-alpha-D-glucosyl]n + phosphate <=> [(1->4)-alpha-D-glucosyl]n-1 + alpha-D-glucose 1-phosphate
Metals and ions: Mg2+ (activates)
Activators (+): AMP (quantification of the allosteric effect and the thermodynamic effect of AMP on phosphorylase b, overview); sulfate (activates the wild-type but not the N-terminally truncated mutant)
KM: allosteric kinetics, overview
Function: phosphorylase a is produced and isolated utilizing purified phosphorylase b and commercially available phosphorylase kinase
Source tissue: muscle
Variants: construction of an N-terminal truncated mutant DELTA2-17
pH optimum: 6.8 (assay at)
Temperature optimum: 25 °C (assay at)
Cloning: expression of Pho1 in Escherichia coli strain DF1020
Application: drug development (glycogen phosphorylase is an active target of research in search of inhibitors for the treatment of type II diabetes)
Names used: glycogen phosphorylase b; phosphorylase a

Bennett, S.N.; Campbell, A.D.; Hancock, A.; Johnstone, C.; Kenny, P.W.; Pickup, A.; Plowright, A.T.; Selmi, N.; Simpson, I.; Stocker, A.; Whalley, D.P.; Whittamore, P.R. Discovery of a series of indan carboxylic acid glycogen phosphorylase inhibitors (2010), Bioorg. Med. Chem. Lett., 20, 3511-3514.
Organisms: Homo sapiens
Natural substrates and products: [(1->4)-alpha-D-glucosyl]n + phosphate <=> [(1->4)-alpha-D-glucosyl]n-1 + alpha-D-glucose 1-phosphate (the liver enzyme catalyzes the forward reaction)
Substrates and products: [(1->4)-alpha-D-glucosyl]n + phosphate <=> [(1->4)-alpha-D-glucosyl]n-1 + alpha-D-glucose 1-phosphate
Inhibitors (-): (2-[[(2,3-dichloro-4H-thieno[3,2-b]pyrrol-5-yl)carbonyl]amino]-2,3-dihydro-1H-inden-1-yl)acetic acid; (2-[[(2-chloro-6H-thieno[2,3-b]pyrrol-5-yl)carbonyl]amino]-2,3-dihydro-1H-inden-1-yl)acetic acid; (2-[[(5-chloro-1H-indol-2-yl)carbonyl]amino]-2,3-dihydro-1H-inden-1-yl)acetic acid; (2-[[(5-chloro-1H-pyrrolo[2,3-c]pyridin-2-yl)carbonyl]amino]-2,3-dihydro-1H-inden-1-yl)acetic acid; (2-[[(5-chloro-6-fluoro-1H-indol-2-yl)carbonyl]amino]-2,3-dihydro-1H-inden-1-yl)acetic acid; (2-[[(5-chloro-7-fluoro-1H-indol-2-yl)carbonyl]amino]-2,3-dihydro-1H-inden-1-yl)acetic acid; (2-[[(5-fluoro-1H-indol-2-yl)carbonyl]amino]-2,3-dihydro-1H-inden-1-yl)acetic acid; 2-(2-[[(2,3-dichloro-4H-thieno[3,2-b]pyrrol-5-yl)carbonyl]amino]-2,3-dihydro-1H-inden-1-yl)-4-methoxybutanoic acid; 3-(2-[[(2,3-dichloro-4H-thieno[3,2-b]pyrrol-5-yl)carbonyl]amino]-2,3-dihydro-1H-inden-1-yl)propanoic acid; 3-[(2-[[(2,3-dichloro-4H-thieno[3,2-b]pyrrol-5-yl)carbonyl]amino]-2,3-dihydro-1H-inden-1-yl)amino]-3-oxopropanoic acid; 3-[(2-[[(2,3-dichloro-4H-thieno[3,2-b]pyrrol-5-yl)carbonyl]amino]-2,3-dihydro-1H-inden-1-yl)oxy]propanoic acid; 4-(2-[[(2,3-dichloro-4H-thieno[3,2-b]pyrrol-5-yl)carbonyl]amino]-2,3-dihydro-1H-inden-1-yl)butanoic acid; 4-[[(2-[[(2,3-dichloro-4H-thieno[3,2-b]pyrrol-5-yl)carbonyl]amino]-2,3-dihydro-1H-inden-1-yl)methyl]sulfonyl]butanoic acid; the more active phosphorylated form of the enzyme, glycogen phosphorylase a, is a homodimer having an inhibitory allosteric binding site at the dimer interface for which synthetic ligands; [(2-[[(2,3-dichloro-4H-thieno[3,2-b]pyrrol-5-yl)carbonyl]amino]-2,3-dihydro-1H-inden-1-yl)oxy]acetic acid; [[(2-[[(2,3-dichloro-4H-thieno[3,2-b]pyrrol-5-yl)carbonyl]amino]-2,3-dihydro-1H-inden-1-yl)methyl]sulfanyl]acetic acid
IC50: 0.000017 mM for 2-(2-[[(2,3-dichloro-4H-thieno[3,2-b]pyrrol-5-yl)carbonyl]amino]-2,3-dihydro-1H-inden-1-yl)-4-methoxybutanoic acid (The configuration of the asymmetric centre in the alpha-position of the carboxylic acid is not known. pH and temperature not specified in the publication); 0.000018 mM for (2-[[(2,3-dichloro-4H-thieno[3,2-b]pyrrol-5-yl)carbonyl]amino]-2,3-dihydro-1H-inden-1-yl)acetic acid (pH and temperature not specified in the publication); 0.00003 mM for [(2-[[(2,3-dichloro-4H-thieno[3,2-b]pyrrol-5-yl)carbonyl]amino]-2,3-dihydro-1H-inden-1-yl)oxy]acetic acid (pH and temperature not specified in the publication); 0.00004 mM for (2-[[(2-chloro-6H-thieno[2,3-b]pyrrol-5-yl)carbonyl]amino]-2,3-dihydro-1H-inden-1-yl)acetic acid (pH and temperature not specified in the publication); 0.00004 mM for [[(2-[[(2,3-dichloro-4H-thieno[3,2-b]pyrrol-5-yl)carbonyl]amino]-2,3-dihydro-1H-inden-1-yl)methyl]sulfanyl]acetic acid (pH and temperature not specified in the publication); 0.000042 mM for 4-[[(2-[[(2,3-dichloro-4H-thieno[3,2-b]pyrrol-5-yl)carbonyl]amino]-2,3-dihydro-1H-inden-1-yl)methyl]sulfonyl]butanoic acid (pH and temperature not specified in the publication); 0.000052 mM for (2-[[(5-chloro-7-fluoro-1H-indol-2-yl)carbonyl]amino]-2,3-dihydro-1H-inden-1-yl)acetic acid (pH and temperature not specified in the publication); 0.000054 mM for 4-(2-[[(2,3-dichloro-4H-thieno[3,2-b]pyrrol-5-yl)carbonyl]amino]-2,3-dihydro-1H-inden-1-yl)butanoic acid (pH and temperature not specified in the publication); 0.000056 mM for 3-(2-[[(2,3-dichloro-4H-thieno[3,2-b]pyrrol-5-yl)carbonyl]amino]-2,3-dihydro-1H-inden-1-yl)propanoic acid (pH and temperature not specified in the publication); 0.000056 mM for 3-[(2-[[(2,3-dichloro-4H-thieno[3,2-b]pyrrol-5-yl)carbonyl]amino]-2,3-dihydro-1H-inden-1-yl)amino]-3-oxopropanoic acid (pH and temperature not specified in the publication); 0.000057 mM for (2-[[(5-chloro-1H-indol-2-yl)carbonyl]amino]-2,3-dihydro-1H-inden-1-yl)acetic acid (pH and temperature not specified in the publication); 0.000059 mM for 3-[(2-[[(2,3-dichloro-4H-thieno[3,2-b]pyrrol-5-yl)carbonyl]amino]-2,3-dihydro-1H-inden-1-yl)oxy]propanoic acid (pH and temperature not specified in the publication); 0.000076 mM for (2-[[(5-chloro-6-fluoro-1H-indol-2-yl)carbonyl]amino]-2,3-dihydro-1H-inden-1-yl)acetic acid (pH and temperature not specified in the publication); 0.00016 mM for (2-[[(5-fluoro-1H-indol-2-yl)carbonyl]amino]-2,3-dihydro-1H-inden-1-yl)acetic acid (pH and temperature not specified in the publication); 0.00017 mM for 2-(2-[[(2,3-dichloro-4H-thieno[3,2-b]pyrrol-5-yl)carbonyl]amino]-2,3-dihydro-1H-inden-1-yl)-4-methoxybutanoic acid (The configuration of the asymmetric centre in the alpha-position of the carboxylic acid is not known. pH and temperature not specified in the publication); 0.00026 mM for (2-[[(5-chloro-1H-pyrrolo[2,3-c]pyridin-2-yl)carbonyl]amino]-2,3-dihydro-1H-inden-1-yl)acetic acid (pH and temperature not specified in the publication); 0.0012 mM for (2-[[(2-chloro-6H-thieno[2,3-b]pyrrol-5-yl)carbonyl]amino]-2,3-dihydro-1H-inden-1-yl)acetic acid (pH and temperature not specified in the publication); 0.0015 mM for (2-[[(2,3-dichloro-4H-thieno[3,2-b]pyrrol-5-yl)carbonyl]amino]-2,3-dihydro-1H-inden-1-yl)acetic acid (pH and temperature not specified in the publication)
Function: physiological function (glycogen phosphorylase catalyses the breakdown of glycogen to glucose 1-phosphate. In the liver this is metabolized further to glucose which is then secreted into the bloodstream)
Source tissue: liver
Subunits: homodimer (the more active phosphorylated form, glycogen phosphorylase a, of the enzyme is a homodimer having an inhibitory allosteric binding site at the dimer interface for which synthetic ligands)
Application: drug development (the enzyme is a target for inhibitor design in development of drugs for treatment of type 2 diabetes)
Names used: glycogen phosphorylase; glycogen phosphorylase a

Tsirkone, V.G.; Tsoukala, E.; Lamprakis, C.; Manta, S.; Hayes, J.M.; Skamnaki, V.T.; Drakou, C.; Zographos, S.E.; Komiotis, D.; Leonidas, D.D. 1-(3-Deoxy-3-fluoro-beta-D-glucopyranosyl) pyrimidine derivatives as inhibitors of glycogen phosphorylase b: kinetic, crystallographic and modelling studies (2010), Bioorg. Med. Chem., 18, 3413-3425.
Organisms: Oryctolagus cuniculus
Natural substrates and products: [(1->4)-alpha-D-glucosyl]n + phosphate <=> [(1->4)-alpha-D-glucosyl]n-1 + alpha-D-glucose 1-phosphate
Activators (+): AMP
Inhibitors (-): inhibitor screening, native ligand docking of inhibitor tautomers supplemented by QM/MM calculations, modeling of free state ligands and bound ligands, detailed overview
Source tissue: muscle
pH optimum: 6.8 (assay at)
Crystal structure: purified enzyme bound to different inhibitors, X-ray diffraction structure determination and analysis at 1.9-2.0 A resolution, structure modeling
Names used: glycogen phosphorylase b; GPb

Alexacou, K.M.; Tenchiu Deleanu, A.C.; Chrysina, E.D.; Charavgi, M.D.; Kostas, I.D.; Zographos, S.E.; Oikonomakos, N.G.; Leonidas, D.D. The binding of beta-D-glucopyranosyl-thiosemicarbazone derivatives to glycogen phosphorylase: a new class of inhibitors (2010), Bioorg. Med. Chem., 18, 7911-7922.
Organisms: Oryctolagus cuniculus
Inhibitors (-): inhibitory efficiency and inhibition kinetics of beta-D-glucopyranosyl-thiosemicarbazone derivatives as glycogen phosphorylase inhibitors, binding analysis, overview; N-([(2E)-2-[4-(trifluoromethyl)benzylidene]hydrazinyl]carbonothioyl)-beta-D-glucopyranosylamine; N-[[(2E)-2-(2-chlorobenzylidene)hydrazinyl]carbonothioyl]-beta-D-glucopyranosylamine; N-[[(2E)-2-(2-hydroxybenzylidene)hydrazinyl]carbonothioyl]-beta-D-glucopyranosylamine; N-[[(2E)-2-(2-nitrobenzylidene)hydrazinyl]carbonothioyl]-beta-D-glucopyranosylamine; N-[[(2E)-2-(3-bromobenzylidene)hydrazinyl]carbonothioyl]-beta-D-glucopyranosylamine; N-[[(2E)-2-(3-chlorobenzylidene)hydrazinyl]carbonothioyl]-beta-D-glucopyranosylamine; N-[[(2E)-2-(3-hydroxybenzylidene)hydrazinyl]carbonothioyl]-beta-D-glucopyranosylamine; N-[[(2E)-2-(4-bromobenzylidene)hydrazinyl]carbonothioyl]-beta-D-glucopyranosylamine; N-[[(2E)-2-(4-chlorobenzylidene)hydrazinyl]carbonothioyl]-beta-D-glucopyranosylamine; N-[[(2E)-2-(4-fluorobenzylidene)hydrazinyl]carbonothioyl]-beta-D-glucopyranosylamine; N-[[(2E)-2-(4-hydroxybenzylidene)hydrazinyl]carbonothioyl]-beta-D-glucopyranosylamine; N-[[(2E)-2-(4-methoxybenzylidene)hydrazinyl]carbonothioyl]-beta-D-glucopyranosylamine; N-[[(2E)-2-(4-methylbenzylidene)hydrazinyl]carbonothioyl]-beta-D-glucopyranosylamine; N-[[(2E)-2-(4-nitrobenzylidene)hydrazinyl]carbonothioyl]-beta-D-glucopyranosylamine; N-[[(2E)-2-(pyridin-4-ylmethylidene)hydrazinyl]carbonothioyl]-beta-D-glucopyranosylamine
IC50: 5.7 mM for N-[[(2E)-2-(4-fluorobenzylidene)hydrazinyl]carbonothioyl]-beta-D-glucopyranosylamine (pH 6.8, temperature not specified in the publication); 23.2 mM for N-[[(2E)-2-(3-chlorobenzylidene)hydrazinyl]carbonothioyl]-beta-D-glucopyranosylamine (pH 6.8, temperature not specified in the publication); 25.7 mM for N-[[(2E)-2-(4-nitrobenzylidene)hydrazinyl]carbonothioyl]-beta-D-glucopyranosylamine (pH 6.8, temperature not specified in the publication); 26.6 mM for N-[[(2E)-2-(2-hydroxybenzylidene)hydrazinyl]carbonothioyl]-beta-D-glucopyranosylamine (pH 6.8, temperature not specified in the publication); 28.3 mM for N-[[(2E)-2-(4-chlorobenzylidene)hydrazinyl]carbonothioyl]-beta-D-glucopyranosylamine (pH 6.8, temperature not specified in the publication); 50.4 mM for N-[[(2E)-2-(3-bromobenzylidene)hydrazinyl]carbonothioyl]-beta-D-glucopyranosylamine (pH 6.8, temperature not specified in the publication); 93.2 mM for N-[[(2E)-2-(4-bromobenzylidene)hydrazinyl]carbonothioyl]-beta-D-glucopyranosylamine (pH 6.8, temperature not specified in the publication); 180 mM for N-[[(2E)-2-(3-hydroxybenzylidene)hydrazinyl]carbonothioyl]-beta-D-glucopyranosylamine (pH 6.8, temperature not specified in the publication); 192.4 mM for N-[[(2E)-2-(4-methylbenzylidene)hydrazinyl]carbonothioyl]-beta-D-glucopyranosylamine (pH 6.8, temperature not specified in the publication); 200 mM for N-[[(2E)-2-(pyridin-4-ylmethylidene)hydrazinyl]carbonothioyl]-beta-D-glucopyranosylamine (pH 6.8, temperature not specified in the publication); 340.5 mM for N-[[(2E)-2-(4-hydroxybenzylidene)hydrazinyl]carbonothioyl]-beta-D-glucopyranosylamine (pH 6.8, temperature not specified in the publication); 370 mM for N-[[(2E)-2-(2-chlorobenzylidene)hydrazinyl]carbonothioyl]-beta-D-glucopyranosylamine (pH 6.8, temperature not specified in the publication); 406.5 mM for N-[[(2E)-2-(4-methoxybenzylidene)hydrazinyl]carbonothioyl]-beta-D-glucopyranosylamine (pH 6.8, temperature not specified in the publication); 484.2 mM for N-[[(2E)-2-(2-nitrobenzylidene)hydrazinyl]carbonothioyl]-beta-D-glucopyranosylamine (pH 6.8, temperature not specified in the publication); 524.3 mM for N-([(2E)-2-[4-(trifluoromethyl)benzylidene]hydrazinyl]carbonothioyl)-beta-D-glucopyranosylamine (pH 6.8, temperature not specified in the publication)
Source tissue: skeletal muscle
pH optimum: 6.8 (assay at)
Crystal structure: purified enzyme bound to diverse inhibitor molecules, X-ray diffraction structure determination and analysis, modeling
Purification: from skeletal muscle
Names used: glycogen phosphorylase

Nagy, V.; Felfoeldi, N.; Konya, B.; Praly, J.P.; Docsa, T.; Gergely, P.; Chrysina, E.D.; Tiraidis, C.; Kosmopoulou, M.N.; Alexacou, K.M.; Konstantakaki, M.; Leonidas, D.D.; Zographos, S.E.; Oikonomakos, N.G.; Kozmon, S.; Tvaroska, I.; Somsak, L. N-(4-Substituted-benzoyl)-N'-(beta-D-glucopyranosyl)ureas as inhibitors of glycogen phosphorylase: synthesis and evaluation by kinetic, crystallographic, and molecular modelling methods (2012), Bioorg. Med. Chem., 20, 1801-1816.
Organisms: Oryctolagus cuniculus
Inhibitors (-): (5R,7R,8S,9S,10R)-8,9,10-trihydroxy-7-(hydroxymethyl)-6-oxa-1,3-diazaspiro[4.5]decane-2,4-dione; (5S,7R,8S,9S,10R)-8,9,10-trihydroxy-7-(hydroxymethyl)-2-thioxo-6-oxa-1,3-diazaspiro[4.5]decan-4-one; (5S,7R,8S,9S,10R)-8,9,10-trihydroxy-7-(hydroxymethyl)-6-oxa-1,3-diazaspiro[4.5]decane-2,4-dione; N-(4-substituted-benzoyl)-N'-(beta-D-glucopyranosyl)ureas as inhibitors of glycogen phosphorylase, synthesis and evaluation by kinetic and crystallographic data, NMR structure analysis, molecular docking and modelling, overview. N-(trifluoroacetyl)-alpha-D-glucopyranosylamine and N-(trifluoroacetyl)-alpha-D-glucopyranosylamine are not inhibitory; N-(3-carboxypropanoyl)-beta-D-glucopyranosylamine; N-(acetylcarbamoyl)-beta-D-glucopyranosylamine; N-(azidoacetyl)-beta-D-glucopyranosylamine; N-(benzoylcarbamoyl)-beta-D-glucopyranosylamine; N-(dimethoxyphosphoryl)-beta-D-glucopyranosylamine; N-(naphthalen-2-ylcarbonyl)-beta-D-glucopyranosylamine; N-(trifluoroacetyl)-beta-D-glucopyranosylamine; N-([4-[(benzyloxy)carbonyl]benzoyl]carbamoyl)-beta-D-glucopyranosylamine; N-acetyl-beta-D-glucopyranosylamine; N-carbamoyl-beta-D-glucopyranosylamine; N-phenyl-beta-D-glucopyranosylamine; N-[(4-aminobenzoyl)carbamoyl]-beta-D-glucopyranosylamine; N-[(4-carboxybenzoyl)carbamoyl]-beta-D-glucopyranosylamine; N-[(4-chlorobenzoyl)carbamoyl]-beta-D-glucopyranosylamine; N-[(4-hydroxybenzoyl)carbamoyl]-beta-D-glucopyranosylamine; N-[(4-methoxybenzoyl)carbamoyl]-beta-D-glucopyranosylamine; N-[(4-methylbenzoyl)carbamoyl]-beta-D-glucopyranosylamine; N-[(4-nitrobenzoyl)carbamoyl]-beta-D-glucopyranosylamine; N-[(biphenyl-4-ylcarbonyl)carbamoyl]-beta-D-glucopyranosylamine; N-[methoxy(oxo)acetyl]-beta-D-glucopyranosylamine; N-[[4-(methoxycarbonyl)benzoyl]carbamoyl]-beta-D-glucopyranosylamine
Ki: 0.0023 mM for N-[(4-methylbenzoyl)carbamoyl]-beta-D-glucopyranosylamine (pH and temperature not specified in the publication); 0.0031 mM for (5S,7R,8S,9S,10R)-8,9,10-trihydroxy-7-(hydroxymethyl)-6-oxa-1,3-diazaspiro[4.5]decane-2,4-dione (pH and temperature not specified in the publication); 0.0032 mM for N-[(4-methoxybenzoyl)carbamoyl]-beta-D-glucopyranosylamine (pH and temperature not specified in the publication); 0.0033 mM for N-[(4-nitrobenzoyl)carbamoyl]-beta-D-glucopyranosylamine (pH and temperature not specified in the publication); 0.0037 mM for N-[(biphenyl-4-ylcarbonyl)carbamoyl]-beta-D-glucopyranosylamine (pH and temperature not specified in the publication); 0.004 mM for N-[[4-(methoxycarbonyl)benzoyl]carbamoyl]-beta-D-glucopyranosylamine (pH and temperature not specified in the publication); 0.0044 mM for N-[(4-chlorobenzoyl)carbamoyl]-beta-D-glucopyranosylamine (pH and temperature not specified in the publication); 0.0046 mM for N-(benzoylcarbamoyl)-beta-D-glucopyranosylamine (pH and temperature not specified in the publication); 0.0051 mM for (5S,7R,8S,9S,10R)-8,9,10-trihydroxy-7-(hydroxymethyl)-2-thioxo-6-oxa-1,3-diazaspiro[4.5]decan-4-one (pH and temperature not specified in the publication); 0.006 mM for N-[(4-aminobenzoyl)carbamoyl]-beta-D-glucopyranosylamine (pH and temperature not specified in the publication); 0.0063 mM for N-[(4-hydroxybenzoyl)carbamoyl]-beta-D-glucopyranosylamine (pH and temperature not specified in the publication); 0.01 mM for N-(naphthalen-2-ylcarbonyl)-beta-D-glucopyranosylamine (pH and temperature not specified in the publication); 0.02 mM for N-(3-carboxypropanoyl)-beta-D-glucopyranosylamine (pH and temperature not specified in the publication); 0.032 mM for N-acetyl-beta-D-glucopyranosylamine (pH and temperature not specified in the publication); 0.049 mM for N-(azidoacetyl)-beta-D-glucopyranosylamine (pH and temperature not specified in the publication); 0.075 mM for N-(trifluoroacetyl)-beta-D-glucopyranosylamine (pH and temperature not specified in the publication); 0.081 mM for N-phenyl-beta-D-glucopyranosylamine (pH and temperature not specified in the publication); 0.085 mM for N-[(4-carboxybenzoyl)carbamoyl]-beta-D-glucopyranosylamine (pH and temperature not specified in the publication); 0.14 mM for N-carbamoyl-beta-D-glucopyranosylamine (pH and temperature not specified in the publication); 0.15 mM for N-([4-[(benzyloxy)carbonyl]benzoyl]carbamoyl)-beta-D-glucopyranosylamine (pH and temperature not specified in the publication); 0.21 mM for N-[methoxy(oxo)acetyl]-beta-D-glucopyranosylamine (pH and temperature not specified in the publication); 0.32 mM for (5R,7R,8S,9S,10R)-8,9,10-trihydroxy-7-(hydroxymethyl)-6-oxa-1,3-diazaspiro[4.5]decane-2,4-dione (pH and temperature not specified in the publication); 0.37 mM for N-(acetylcarbamoyl)-beta-D-glucopyranosylamine (pH and temperature not specified in the publication); 5.9 mM for N-(dimethoxyphosphoryl)-beta-D-glucopyranosylamine (pH and temperature not specified in the publication)
Source tissue: muscle
Crystal structure: enzyme in complex with different inhibitory N-(4-substituted-benzoyl)-N'-(beta-D-glucopyranosyl)urea compounds, X-ray diffraction structure determination and analysis at 1.8 A resolution, molecular modelling
Names used: glycogen phosphorylase b; rmGPb